MNXR194714: reaction in the MetaNetX namespace

Reaction: 2-oxoglutarate + 3-hydroxy-L-phenylalanine = 3-(3-hydroxyphenyl)pyruvate + L-glutamate
Mass and charge balanced.
Compounds:
- 2-oxoglutarate (MNXM1368744; chebi:16810), C5H4O5, charge -2, SMILES O=C([O-])CCC(=O)C(=O)[O-]
- 3-hydroxy-L-phenylalanine (MNXM17330; chebi:78290), C9H11NO3, charge 0, SMILES [NH3+][C@@H](CC1=CC=CC(O)=C1)C(=O)[O-]
- 3-(3-hydroxyphenyl)pyruvate (MNXM36545; chebi:167869), C9H7O4, charge -1, SMILES O=C([O-])C(=O)CC1=CC=CC(O)=C1
- L-glutamate (MNXM741173; chebi:29985), C5H8NO4, charge -1, SMILES [NH3+][C@@H](CCC(=O)[O-])C(=O)[O-]

The same reaction in each source database:
- Rhea 67168: 3-hydroxy-L-phenylalanine + 2-oxoglutarate = 3-(3-hydroxyphenyl)pyruvate + L-glutamate
